Proteins of the parasitophorous vacuolar membrane

Organism: Plasmodium falciparum 3D7
Source: Malaria Parasite Metabolic Pathways (MPMP)

Category: Physiology > Intracellular traffic

Proteins in the map:
- ETRAMP10.1: PF3D7_1001500 (early transcribed membrane protein 10., ETRAMP10.1)
- ETRAMP10.2: PF3D7_1033200 (early transcribed membrane protein 10.2)
- ETRAMP10.3: PF3D7_1016900 (early transcribed membrane protein 10.3, UIS4)
- ETRAMP11.1: PF3D7_1102700 (early transcribed membrane protein 11.1)
- ETRAMP2: PF3D7_0202500 (early transcribed membrane protein 2)
- ETRAMP4: PF3D7_0423700 (early transcribed membrane protein 4)
- ETRAMP5: PF3D7_0532100 (early transcribed membrane protein 5)
- EXP1: PF3D7_1121600 (parasitophorous vacuole membrane antigen QF 116 exported protein 1 circumsporozoite-related antigen)
- Exp2: PF3D7_1471100 (exported protein 2)
- HSP101: PF3D7_1116800 (heat shock protein 101 chaperone protein ClpB2)
- PTEX150: PF3D7_1436300 (translocon component PTEX150)
- PTEX88: PF3D7_1105600 (translocon component PTEX88)
- RhopH2: PF3D7_0929400 (high molecular weight rhoptry protein 2)
- Stomatin: PF3D7_0318100 (stomatin-like protein)
- TRX2: PF3D7_1345100 (thioredoxin 2)
